Category: Gastric cancer cells
Organism: Homo sapiens
Source: UniProt tissue, tissue

Members (4):
GSDMA, PAK1, PIWIL1, RUFY3